Pathway: NAD(+) biosynthesis
Organism: Halobacterium salinarum (strain ATCC 29341 / DSM 671 / R1)

Class: Cofactor biosynthesis

Sub-pathway: NAD(+) from deamido-NAD(+) (ammonia route)
Step 1 of 1: NH(3)-dependent NAD(+) synthetase, gene nadE (OE_3843F), UniProt B0R6W9, EC 6.3.1.5
  deamido-NAD(+) + NH4(+) + ATP = AMP + diphosphate + NAD(+) + H(+) [RHEA:21188]
  Evidence for the pathway: by sequence model

Sub-pathway: NAD(+) from nicotinamide D-ribonucleotide
Step 1 of 1: Nicotinamide-nucleotide adenylyltransferase, gene OE_1462R, UniProt B0R328, EC 2.7.7.1
  beta-nicotinamide D-ribonucleotide + ATP + H(+) = diphosphate + NAD(+) [RHEA:21360]
  Location: Cytoplasm
  Evidence for the pathway: by sequence model

Sub-pathway: quinolinate from iminoaspartate
Step 1 of 1: Quinolinate synthase, gene nadA (OE_3644F), UniProt B0R6K3, EC 2.5.1.72
  iminosuccinate + dihydroxyacetone phosphate => quinolinate + phosphate + 2 H2O + H(+) [RHEA:25888]
  Cofactors: [4Fe-4S] cluster
  Location: Cytoplasm
  Evidence for the pathway: by sequence model
